pseudopyronine A, pseudopyronine B biosynthetic gene cluster from Pseudomonas putida (MIBiG BGC0001285)

Organism: Pseudomonas putida (NCBI taxon 303)
Biosynthetic class: other, fatty acid
Locus: KT373879.1. Evidence linking the locus to the compound: Knock-out studies
Annotation: completeness complete, quality questionable.

Compounds
- pseudopyronine A: C16H28O3, 268.2038 Da; SMILES CCCCCCC1=C(O)CC(CCCCC)OC1=O; bioactivity: antibacterial, antifungal, cytotoxic; structure evidence: NMR; Mass spectrometry; database ids npatlas:NPA01300, chemspider:10480437
- pseudopyronine B: C17H30O3, 282.2195 Da; SMILES CCCCCCCC1=CC(=O)C(O)(CCCCCC)O1; bioactivity: antibacterial, antifungal, cytotoxic; structure evidence: NMR; Mass spectrometry; database ids npatlas:NPA07296, chemspider:10480436

Genes, in cluster order
- ALJ01853.1 (155 aa, + strand): membrane protein
- ALJ01854.1 (730 aa, - strand): hypothetical protein. predicted role: biosynthetic; domains YcaO
- ALJ01855.1 (226 aa, + strand): putative dioxygenase. predicted role: biosynthetic, additional; domains PhyH
- ALJ01856.1 (65 aa, - strand): hypothetical protein
- ALJ01857.1 (598 aa, - strand): hypothetical protein
- ppyS (ALJ01858.1; 349 aa, + strand): pseudopyronine synthase. role: scaffold biosynthesis (shown by knock-out); domains PpyS
- ALJ01859.1 (497 aa, - strand): glucose-6-phosphate 1-dehydrogenase
- ALJ01860.1 (327 aa, - strand): 6-phosphogluconate dehydrogenase. predicted role: biosynthetic, additional
- ALJ01861.1 (55 aa, + strand): hypothetical protein
- glgA (ALJ01862.1; 519 aa, + strand): glycogen synthase. predicted role: biosynthetic, additional; domains Glycos_transf_1
- ALJ01863.1 (580 aa, + strand): malto-oligosyltrehalose trehalohydrolase. predicted role: biosynthetic, additional; domains CBM_48, Alpha-amylase
- ALJ01864.1 (689 aa, + strand): 4-alpha-glucanotransferase
- ALJ01865.1 (924 aa, + strand): malto-oligosyltrehalose synthase. predicted role: biosynthetic, additional; domains Alpha-amylase
- ALJ01866.1 (88 aa, + strand): hypothetical protein
- glgX (ALJ01867.1; 717 aa, + strand): glycogen debranching enzyme. predicted role: biosynthetic, additional; domains CBM_48, Alpha-amylase
- ALJ01868.1 (264 aa, + strand): hypothetical protein

References: PMID 26507104